A biochemical reaction

Equation:
5-Bromo-L-tryptophan + Oxygen <=> 5-Bromoskatole + Cyanide ion + CO2 + Hydrogen peroxide + H+

Pathways:
- Biosynthesis of various other secondary metabolites (map00997)
- Biosynthesis of secondary metabolites (map01110)

This reaction is 5-bromo-L-tryptophan:oxygen oxidoreductase (5-bromoskatole forming).
KEGG reaction R13634

Enzymes:
- 5-bromoskatole synthase (EC 1.3.3.18)

Orthologs:
- 5-bromoskatole synthase (sktA, K28725)
